MNXR161534: Phospholipid: diacylglycerol acyltransferase (18:2(9Z,12Z)/20:5(5Z,8Z,11Z,14Z,17Z)/18:3(6Z,9Z,12Z))

Reaction: 1,2-Diacyl-sn-glycerol(18:2(9Z,12Z)/20:5(5Z,8Z,11Z,14Z,17Z)) (MNXM1091559) + Phosphatidylcholine(16:1(9Z)/18:3(6Z,9Z,12Z)) (MNXM1093739) = 1-16:1(9Z)-2-lysophosphatidylcholine (MNXM1091650) + Triacylglycerol (18:2(9Z,12Z)/20:5(5Z,8Z,11Z,14Z,17Z)/18:3(6Z,9Z,12Z)) (MNXM1094224)
Not balanced or not checked.
Compounds:
- 1,2-Diacyl-sn-glycerol(18:2(9Z,12Z)/20:5(5Z,8Z,11Z,14Z,17Z)) (MNXM1091559; biggM:12dgr182n6205n3)
- Phosphatidylcholine(16:1(9Z)/18:3(6Z,9Z,12Z)) (MNXM1093739; biggM:pc1619Z183n6)
- 1-16:1(9Z)-2-lysophosphatidylcholine (MNXM1091650; biggM:1agpc161)
- Triacylglycerol (18:2(9Z,12Z)/20:5(5Z,8Z,11Z,14Z,17Z)/18:3(6Z,9Z,12Z)) (MNXM1094224; biggM:tag182n6205n3183n6)

The same reaction in each source database:
- BiGG PLDAGAT_LNA_EPA_GLNA_PC_3_c (Phospholipid: diacylglycerol acyltransferase (18:2(9Z,12Z)/20:5(5Z,8Z,11Z,14Z,17Z)/18:3(6Z,9Z,12Z))): 1-16:1(9Z)-2-lysophosphatidylcholine + Triacylglycerol (18:2(9Z,12Z)/20:5(5Z,8Z,11Z,14Z,17Z)/18:3(6Z,9Z,12Z)) = Phosphatidylcholine(16:1(9Z)/18:3(6Z,9Z,12Z)) + 1,2-Diacyl-sn-glycerol(18:2(9Z,12Z)/20:5(5Z,8Z,11Z,14Z,17Z))
